# Phosphoserine aminotransferase (gene SERC, UniProt A7H543, HMDBP12824); also called Phosphohydroxythreonine aminotransferase, PSAT

Organism: Campylobacter jejuni subsp. doylei 269.97
EC: 2.6.1.52
Specific function: Catalyzes the reversible conversion of 3-phosphohydroxypyruvate to phosphoserine and of 3-hydroxy-2-oxo-4-phosphonooxybutanoate to phosphohydroxythreonine.
Domains: Aminotran_5 (PF00266)

## Reactions
reaction R04173 (experimental data)
O-Phospho-4-hydroxy-L-threonine + Oxoglutaric acid = 2-Oxo-3-hydroxy-4-phosphobutanoic acid + Glutamic acid (experimental data; R05085)

## Associated metabolites
D-Erythrose

## Pathways
Biosynthesis of amino acids (map01230); Biosynthesis of cofactors (map01240); Biosynthesis of secondary metabolites (map01110); Carbon metabolism (map01200); Cysteine and methionine metabolism (map00270); Glycine, serine and threonine metabolism (map00260); L-serine biosynthesis; Methane metabolism (map00680); Microbial metabolism in diverse environments (map01120); pyridoxine 5'-phosphate biosynthesis; Vitamin B6 metabolism (map00750)

## Gene Ontology
Biological process: L-serine biosynthetic process; pyridoxine biosynthetic process
Cellular component: cytoplasm
Molecular function: pyridoxal phosphate binding; O-phospho-L-serine:2-oxoglutarate aminotransferase activity